Relations of Homo sapiens SRXN1 in Comparative Toxicogenomics Database, through Pathway Commons
Gene-to-gene relations here were derived automatically, often by joining two papers through a shared chemical. They need not mean that one gene acts on the other.

SRXN1 has its expression controlled by BMP4 [PMID 34480604]; CFTR [PMID 33206642]; EGF [PMID 34480604]; FGF1 [PMID 34480604]; FGF2 [PMID 34480604]; FGF9 [PMID 34480604]; HGF [PMID 34480604]; INHBA [PMID 34480604]; INS [PMID 28628672]; KEAP1 [PMID 22476201]; NFE2L2 [PMID 15448164, 15590625, 19608619, 20460467, 21775727, 22476201 and 5 more]; NOG [PMID 27188386]; RELA [PMID 19747488, 35724838]; TNF [PMID 35724838]; TNFAIP3 [PMID 35724838]; TP53 [PMID 27982581]; WNT3A [PMID 34480604].
SRXN1 has its state changed by AQP7 [PMID 11972053, 32406909]; AQP9 [PMID 11972053, 19341753, 32406909]; AS3MT [PMID 28537708, 32406909]; CTSL [PMID 23968587, 32406909]; GSTO1 [PMID 16930657, 32406909]; PNP [PMID 12928150, 19248796, 32406909]; SLCO1B1 [PMID 16479312, 32406909].
SRXN1 is affected by (+)-catechin [PMID 35883890]; 1-chloro-2,4-dinitrobenzene [PMID 20566472, 25236440]; 17beta-estradiol [PMID 20106945, 22574217, 31614463]; 2,2',4,4'-Tetrabromodiphenyl ether [PMID 25305463]; 2,3,7,8-tetrachlorodibenzodioxine [PMID 18796159, 20106945, 21632981, 21851831, 25975270, 26159488 and 4 more]; 2-(chloromethyl)pyridine [PMID 26198647]; 2-hydroxyethyl methacrylate [PMID 30497689]; 2-palmitoylglycerol [PMID 37199045]; 2-tert-butylhydroquinone [PMID 35724838]; 3-Hydroxybenzo[a]pyrene [PMID 26238291]; 3-isobutyl-1-methyl-7H-xanthine [PMID 28628672]; 4,4'-methylene-bis-(2-chloroaniline) [PMID 26198647]; 4-nitro-1,2-phenylenediamine [PMID 26198647]; Aflatoxin B2 alpha [PMID 31904472]; Aflatoxin G1 [PMID 31904472]; Aflatoxin G2 [PMID 31904472]; Arsenic Trioxide [PMID 24356939, 25424538, 26708503]; BKM120 [PMID 36139627]; Bandrowski's base [PMID 20566472]; Bardoxolone methyl [PMID 27358234, 34480604, 35724838]; Bromochloroacetonitrile [PMID 35842135]; CHIR 99021 [PMID 34480604]; Chloroacetonitrile [PMID 35842135]; Copper [PMID 19747488, 20971185]; DDT [PMID 26198647].
SRXN1 is affected by Dibromoacetonitrile [PMID 35842135]; Dichloroacetonitrile [PMID 35842135]; L-ascorbic acid [PMID 34480604]; L-ascorbic acid 2-phosphate [PMID 34480604]; Lactic Acid [PMID 20566472]; N(alpha)-methyl-L-tryptophan [PMID 31054353]; N-methyl-4-phenylpyridinium [PMID 24810058]; Rosiglitazone [PMID 25572481, 25596134]; S-(1,2-dichlorovinyl)-L-cysteine [PMID 35811015, 36576512]; Silver [PMID 26014281, 27131904, 28959546]; Trichloroacetonitrile [PMID 35842135]; XAV939 [PMID 34480604]; acrylamide [PMID 32763439]; aflatoxin B1 [PMID 20106945, 22100608, 22484513, 23630614, 25378103, 27153756 and 3 more]; all-trans-retinoic acid [PMID 23724009]; alpha-hexylcinnamaldehyde [PMID 20566472]; amoxicillin [PMID 28444390]; ampicillin [PMID 21632981, 26198647]; andrographolide [PMID 35724838]; aristolochic acid A [PMID 33212167]; arotinoid acid [PMID 34480604]; arsenite(3-) [PMID 22476201, 32406909]; azathioprine [PMID 22623647, 26198647]; beauvericin [PMID 31100301, 34015425]; benzene [PMID 19162166].
SRXN1 is affected by benzidine [PMID 26198647]; benzo[a]pyrene [PMID 19770486, 20106945, 21569818, 21632981, 21715664, 22228805 and 8 more]; benzoic acid [PMID 20566472]; beta-naphthoflavone [PMID 32858204]; bisphenol A [PMID 25181051, 28628672, 29275510, 30903817, 34585602, 37894381]; bisphenol F [PMID 28628672]; bleomycin A5 [PMID 21040473]; butan-1-ol [PMID 29432896]; cadmium atom [PMID 21120746, 21172416]; cadmium dichloride [PMID 19010381, 22003191, 22677785, 25596134]; cannabidiol [PMID 21542829, 31518892]; carbamazepine [PMID 25979313]; cerium trichloride [PMID 28954213]; chloroacetaldehyde [PMID 25596134]; cidofovir anhydrous [PMID 25596134]; cinnamaldehyde [PMID 19000754]; cinnamyl alcohol [PMID 20566472]; cisplatin [PMID 19561079, 22003191, 22023808, 25596134, 27392435, 34626751]; clodronic acid [PMID 25596134]; cobalt dichloride [PMID 19320972, 22941251, 24386269]; copper(II) sulfate [PMID 19549813, 22003191]; cortisol [PMID 34480604]; cyclosporin A [PMID 20106945, 21632981, 25562108, 25596134, 27989131, 30008028]; dexamethasone [PMID 28628672]; diazinon [PMID 24356939, 26198647].
SRXN1 is affected by dibenzo[a,l]pyrene [PMID 31255691]; diclofenac [PMID 24752500]; diethyl maleate [PMID 22003191, 25270620, 27358234, 27982581, 33545341, 34480604 and 2 more]; dioxygen [PMID 25596134, 35883890]; diphenylcyclopropenone [PMID 25236440]; dipotassium bis[mu-tartrato(4-)]diantimonate(2-) trihydrate [PMID 28713220]; diquat [PMID 21172416, 36851058]; disulfiram [PMID 20566472]; dorsomorphin [PMID 27188386]; endosulfan [PMID 26159488]; enniatin [PMID 31100301, 34015425]; entinostat [PMID 27188386]; etacrynic acid [PMID 35724838]; ethionamide [PMID 26708503]; etoposide [PMID 27358234, 27982581]; eugenol [PMID 20566472, 26198647]; fenofibrate [PMID 25596134]; flucloxacillin [PMID 28444390]; formaldehyde [PMID 23649840]; genistein [PMID 18847459]; hexachlorocyclohexane [PMID 26198647]; hexane [PMID 20566472]; hydralazine [PMID 17183730]; hydrogen peroxide [PMID 20044591, 23410634]; ibuprofen [PMID 25596134].
SRXN1 is affected by ifosfamide [PMID 25596134]; indometacin [PMID 28628672]; isoeugenol [PMID 20566472]; isoniazide [PMID 28444390]; ivermectin [PMID 32959892]; leflunomide [PMID 24136188, 28988120]; lipopolysaccharide [PMID 35811015]; menadione [PMID 23410634, 25270620]; mercury dibromide [PMID 26272509, 27188386]; methyl salicylate [PMID 20566472]; methylarsonous acid [PMID 24625837]; methylisothiazolinone [PMID 31629900]; methylmercury chloride [PMID 28001369, 29581082]; naphthoquinone [PMID 23811387]; nickel sulfate [PMID 20566472, 22714537]; nitrososulfamethoxazole [PMID 28444390]; ochratoxin A [PMID 32905824, 34015425]; p-chloromercuribenzoic acid [PMID 26272509, 27188386]; paracetamol [PMID 17202762, 21420995, 29067470, 29246445, 30008028, 32112222 and 1 more]; paraquat [PMID 21688324, 32680482, 34097952]; perfluorononanoic acid [PMID 28558994, 32588087]; phenobarbital [PMID 19136022, 19159669]; phenol [PMID 26198647]; phenylmercury acetate [PMID 26272509, 27188386]; potassium bromate [PMID 22003191, 30008028].
SRXN1 is affected by prednisolone [PMID 24356939]; propan-2-ol [PMID 20566472]; quinolin-8-ol [PMID 21632981]; rotenone [PMID 33512557]; sodium arsenite [PMID 16014739, 20100676, 20805060, 21281968, 22003191, 22714537 and 4 more]; sodium dodecyl sulfate [PMID 20566472]; sotorasib [PMID 36139627]; sulforaphane [PMID 26833863, 31838189, 35724838]; sunitinib [PMID 31533062]; tert-butyl hydroperoxide [PMID 22003191, 23410634, 27509014]; trametinib [PMID 36139627]; troglitazone [PMID 19140230]; tunicamycin [PMID 36586010]; urethane [PMID 28818685]; valproic acid [PMID 17183730, 23179753, 25979313, 27188386, 28001369, 29154799]; zearalenone [PMID 34015425].
SRXN1 is in a complex with G3BP1.